MNXR193513: reaction in the MetaNetX namespace

Reaction: UDP (MNXM1102128) + beta-D-Gal-(1->3)-beta-D-GlcNAc-(1->3)-alpha-D-Gal-(1->3)-alpha-D-GlcNAc-PP-undecaprenol (MNXM1132554) + H(+) (MNXM1) = UDP-alpha-D-galactose (MNXM1104754) + beta-D-GlcNAc-(1->3)-alpha-D-Gal-(1->3)-alpha-D-GlcNAc-PP-undecaprenol (MNXM1132553)
Mass and charge balanced.
EC numbers: 2.4.1

The same reaction in each source database:
- MetaCyc RXN-21903: UDP-alpha-D-galactose + beta-D-GlcNAc-(1->3)-alpha-D-Gal-(1->3)-alpha-D-GlcNAc-PP-undecaprenol => UDP + beta-D-Gal-(1->3)-beta-D-GlcNAc-(1->3)-alpha-D-Gal-(1->3)-alpha-D-GlcNAc-PP-undecaprenol + H+
